A biochemical reaction

Equation:
Cobalt-dihydro-precorrin 6 + S-Adenosyl-L-methionine <=> Cobalt-precorrin 7 + S-Adenosyl-L-homocysteine + CO2

Compounds:
CO2 (C00011, CO2)
S-Adenosyl-L-methionine (C00019, C15H22N6O5S)
S-Adenosyl-L-homocysteine (C00021, C14H20N6O5S)
Cobalt-dihydro-precorrin 6 (C11543, C44H55CoN4O16)
Cobalt-precorrin 7 (C16244, C44H57CoN4O14)

Substrate-product pairs:
S-Adenosyl-L-methionine / S-Adenosyl-L-homocysteine (RC00003)
Cobalt-dihydro-precorrin 6 / Cobalt-precorrin 7 (RC02054)

Pathways:
Porphyrin metabolism (map00860)
Metabolic pathways (map01100)
Biosynthesis of cofactors (map01240)

Modules:
Cobalamin biosynthesis, anaerobic, uroporphyrinogen III => sirohydrochlorin => cobyrinate a,c-diamide (M00924)

Name of this reaction: S-adenosyl-L-methionine:cobalt-precorrin-6B C15-methyltransferase (C12-decarboxylating)
KEGG reaction R07774

Enzymes:
cobalt-precorrin-6B (C15)-methyltransferase [decarboxylating] (EC 2.1.1.196)

Orthologs:
precorrin-6B C5,15-methyltransferase / cobalt-precorrin-6B C5,C15-methyltransferase (cobL-cbiET, K00595)
cobalt-precorrin-6B (C15)-methyltransferase (cbiT, K02191)
